ZNF165 (zinc finger protein 165)
Homo sapiens, CollecTRI2

Regulator class: DNA-binding transcription factor
Content: signed links from curated resources and from text mining of abstracts (ExTRI2); counts in brackets are statements of an increase or a decrease

Activated targets (2):
- AHR (aryl hydrocarbon receptor): ExTRI2; PMID 35692498
- CYP1A1 (cytochrome P450 family 1 subfamily A member 1): ExTRI2; PMID 35692498

Repressed targets (3):
- SMURF2 (SMAD specific E3 ubiquitin protein ligase 2): SIGNOR (0 up, 3 down); PMID 26567849
- SMAD7 (SMAD family member 7): SIGNOR (0 up, 3 down); PMID 26567849
- PMEPA1 (prostate transmembrane protein, androgen induced 1): SIGNOR (0 up, 3 down); PMID 26567849
